MIR4280 (Homo sapiens): relations recorded in Comparative Toxicogenomics Database

MIR4280 is affected by 17beta-estradiol [PMID 30328349].